MNXR148403: Acyl-phosphate:D-hexose phosphotransferase

Reaction: an acyl phosphate + hexopyranose = Carboxylic acid + D-hexose phosphate
Not balanced or not checked.
Compounds:
- an acyl phosphate (MNXM1999; chebi:59918), CO5P*, charge -2, SMILES [*]C(=O)OP(=O)([O-])[O-]
- hexopyranose (MNXM727742; chebi:167473), C6H12O6, charge 0, SMILES OCC1OC(O)C(O)C(O)C1O
- Carboxylic acid (MNXM739620; seedM:cpd00049), CHO2*, charge 0, SMILES [*]C(=O)O[H]
- D-hexose phosphate (MNXM91164; chebi:15965)
EC numbers: 2.7.1.61 (acyl-phosphate--hexose phosphotransferase)

The same reaction in each source database:
- ModelSEED rxn11576 (Acyl-phosphate:D-hexose phosphotransferase; R03841): D-Hexose + Acyl phosphate = Carboxylic acid + D-Hexose phosphate
